Pathway: protein glycosylation
Organism: Spodoptera frugiperda (Fall armyworm)

Class: Protein modification

Member: Alpha-mannosidase 2, UniProt O18497, EC 3.2.1.114
  N(4)-{beta-D-GlcNAc-(1->2)-alpha-D-Man-(1->3)-[alpha-D-Man-(1->3)-[alpha-D-Man-(1->6)]-alpha-D-Man-(1->6)]-beta-D-Man-(1->4)-beta-D-GlcNAc-(1->4)-beta-D-GlcNAc}-L-asparaginyl-[protein] + 2 H2O = 2 alpha-D-mannopyranose + an N(4)-{beta-D-GlcNAc-(1->2)-alpha-D-Man-(1->3)-[alpha-D-Man-(1->6)]-beta-D-Man-(1->4)-beta-D-GlcNAc-(1->4)-beta-D-GlcNAc}-L-asparaginyl-[protein] [RHEA:56052] PMID:9061370
  Cofactors: Zn(2+)
  Regulation: Inhibited by swainsonine.
  Location: Microsome membrane; Single-pass type II membrane protein. Golgi apparatus membrane; Single-pass type II membrane protein
  Function: Catalyzes the first committed step in the biosynthesis of complex N-glycans. It controls conversion of high mannose to complex N-glycans; the final hydrolytic step in the N-glycan maturation pathway.
  Evidence for the pathway: by similarity
Member: Mannosyl-oligosaccharide alpha-1,2-mannosidase IA, UniProt O18498, EC 3.2.1.113
  N(4)-(alpha-D-Man-(1->2)-alpha-D-Man-(1->2)-alpha-D-Man-(1->3)-[alpha-D-Man-(1->2)-alpha-D-Man-(1->3)-[alpha-D-Man-(1->2)-alpha-D-Man-(1->6)]-alpha-D-Man-(1->6)]-beta-D-Man-(1->4)-beta-D-GlcNAc-(1->4)-beta-D-GlcNAc)-L-asparaginyl-[protein] (N-glucan mannose isomer 9A1,2,3B1,2,3) + 4 H2O = N(4)-(alpha-D-Man-(1->3)-[alpha-D-Man-(1->3)-[alpha-D-Man-(1->6)]-alpha-D-Man-(1->6)]-beta-D-Man-(1->4)-beta-D-GlcNAc-(1->4)-beta-D-GlcNAc)-L-asparaginyl-[protein] (N-glucan mannose isomer 5A1,2) + 4 beta-D-mannose [RHEA:56008] PMID:10764822, PMID:9147053
  N(4)-(alpha-D-Man-(1->2)-alpha-D-Man-(1->2)-alpha-D-Man-(1->3)-[alpha-D-Man-(1->3)-[alpha-D-Man-(1->2)-alpha-D-Man-(1->6)]-alpha-D-Man-(1->6)]-beta-D-Man-(1->4)-beta-D-GlcNAc-(1->4)-beta-D-GlcNAc)-L-asparaginyl-[protein] (N-glucan mannose isomer 8A1,2,3B1,3) + 3 H2O = N(4)-(alpha-D-Man-(1->3)-[alpha-D-Man-(1->3)-[alpha-D-Man-(1->6)]-alpha-D-Man-(1->6)]-beta-D-Man-(1->4)-beta-D-GlcNAc-(1->4)-beta-D-GlcNAc)-L-asparaginyl-[protein] (N-glucan mannose isomer 5A1,2) + 3 beta-D-mannose [RHEA:56028] PMID:10764822
  Cofactors: Ca(2+)
  Regulation: Strongly inhibited by 1-deoxymannojirimycin, an inhibitor of class I alpha-mannosidases, and by EDTA. EDTA inhibition is reversed by the addition of calcium, but not of magnesium.
  Location: Golgi apparatus membrane; Single-pass type II membrane protein
  Evidence for the pathway: by similarity
